MCL’s protection against PD-related peritoneal fibrosis
Brahma-related gene 1 acts as a profibrotic mediator and targeting it by micheliolide ameliorates peritoneal fibrosis. Shuting Li, et al. J Transl Med. 2023;21(12):639. PMC10510267, F8

Schematic diagram of MCL’s protection against PD-related peritoneal fibrosis. MCL binds to the conserved N1540 residue of BRG1 and disrupts interaction of BRG1-H3K14ac complex, thereby leading to inhibit TGF-β1-Smad2/3 signaling pathway and fibrotic responses in peritoneal mesothelial cells

Candidate Homo sapiens genes, from OCR of the figure and alias matching: TGFB1, SMAD2, SMAD3
